MNXR195636: S-adenosyl-L-methionine:phenol O-methyltransferase

Reaction: S-adenosyl-L-homocysteine + H(+) + anisole = S-adenosyl-L-methionine + phenol
Mass and charge balanced.
Compounds:
- S-adenosyl-L-homocysteine (MNXM1102167; chebi:57856), C14H20N6O5S, charge 0, SMILES NC1=NC=NC2=C1N=CN2[C@@H]1O[C@H](CSCC[C@H]([NH3+])C(=O)[O-])[C@@H](O)[C@H]1O
- H(+) (MNXM1; mnx:PROTON), H, charge 1, SMILES [H+]
- anisole (MNXM4470; chebi:16579), C7H8O, charge 0, SMILES COC1=CC=CC=C1
- S-adenosyl-L-methionine (MNXM1363767; chebi:59789), C15H23N6O5S, charge 1, SMILES C[S+](CC[C@H]([NH3+])C(=O)[O-])C[C@H]1O[C@@H](N2C=NC3=C2N=CN=C3N)[C@H](O)[C@@H]1O
- phenol (MNXM320; chebi:15882), C6H6O, charge 0, SMILES OC1=CC=CC=C1
EC numbers: 2.1.1.25 (phenol O-methyltransferase)

The same reaction in each source database:
- KEGG R01239 (S-adenosyl-L-methionine:phenol O-methyltransferase): S-Adenosyl-L-methionine + Phenol <=> S-Adenosyl-L-homocysteine + Anisole
- MetaCyc PHENOL-O-METHYLTRANSFERASE-RXN: S-adenosyl-L-methionine + phenol => H+ + S-adenosyl-L-homocysteine + anisole
- Rhea 14809: phenol + S-adenosyl-L-methionine = anisole + S-adenosyl-L-homocysteine + H(+)
- ModelSEED rxn00922 (S-Adenosyl-L-methionine:phenol O-methyltransferase; PMT; R01239; S-adenosyl-L-methionine:phenol O-methyltransferase; phenol O-methyltransferase): S-Adenosyl-L-methionine + Phenol = S-Adenosyl-homocysteine + H+ + Anisole
